MNXR205583: reaction in the MetaNetX namespace

Reaction: NADH + acetyl-CoA + diphosphate + AMP + H2O2 + (2R)-5-[(2R)-6-hydroxy-2,7,8-trimethyl-3,4-dihydro-2H-chromen-2-yl]-2-methylpentanoic acid = 7'-Carboxy-gamma-chromanol + ATP + CoA + O2 + NAD(+)
Not balanced or not checked.
Compounds:
- NADH (MNXM10; chebi:57945), C21H27N7O14P2, charge -2, SMILES NC(=O)C1=CN([C@@H]2O[C@H](COP(=O)([O-])OP(=O)([O-])OC[C@H]3O[C@@H](N4C=NC5=C4N=CN=C5N)[C@H](O)[C@@H]3O)[C@@H](O)[C@H]2O)C=CC1
- acetyl-CoA (MNXM1104266; chebi:57288), C23H34N7O17P3S, charge -4, SMILES CC(=O)SCCNC(=O)CCNC(=O)[C@H](O)C(C)(C)COP(=O)([O-])OP(=O)([O-])OC[C@H]1O[C@@H](N2C=NC3=C2N=CN=C3N)[C@H](O)[C@@H]1OP(=O)([O-])[O-]
- diphosphate (MNXM11; chebi:33019), HO7P2, charge -3, SMILES [H]OP(=O)([O-])OP(=O)([O-])[O-]
- AMP (MNXM728294; chebi:456215), C10H12N5O7P, charge -2, SMILES NC1=NC=NC2=C1N=CN2[C@@H]1O[C@H](COP(=O)([O-])[O-])[C@@H](O)[C@H]1O
- H2O2 (MNXM732620; chebi:16240), H2O2, charge 0, SMILES [H]OO[H]
- (2R)-5-[(2R)-6-hydroxy-2,7,8-trimethyl-3,4-dihydro-2H-chromen-2-yl]-2-methylpentanoic acid (MNXM745623; chebi:138782), C18H26O4, charge 0, SMILES CC1=C(C)C2=C(C=C1O)CC[C@@](C)(CCC[C@@H](C)C(=O)O)O2
- 7'-Carboxy-gamma-chromanol (MNXM1376874; chebi:189982), C20H30O4, charge 0, SMILES CC1=C(C)C2=C(C=C1O)CC[C@@](C)(CCC[C@@H](C)CCC(=O)O)O2
- ATP (MNXM3; chebi:30616), C10H12N5O13P3, charge -4, SMILES NC1=NC=NC2=C1N=CN2[C@@H]1O[C@H](COP(=O)([O-])OP(=O)([O-])OP(=O)([O-])[O-])[C@@H](O)[C@H]1O
- CoA (MNXM727276; chebi:57287), C21H32N7O16P3S, charge -4, SMILES CC(C)(COP(=O)([O-])OP(=O)([O-])OC[C@H]1O[C@@H](N2C=NC3=C2N=CN=C3N)[C@H](O)[C@@H]1OP(=O)([O-])[O-])[C@@H](O)C(=O)NCCC(=O)NCCS
- O2 (MNXM735438; chebi:15379), O2, charge 0, SMILES O=O
- NAD(+) (MNXM8; chebi:57540), C21H26N7O14P2, charge -1, SMILES NC(=O)C1=CC=C[N+]([C@@H]2O[C@H](COP(=O)([O-])OP(=O)([O-])OC[C@H]3O[C@@H](N4C=NC5=C4N=CN=C5N)[C@H](O)[C@@H]3O)[C@@H](O)[C@H]2O)=C1

The same reaction in each source database:
- VMH HMR_6473: Water + O2 + h + Nicotinamide adenine dinucleotide + Coenzyme A + ATP + 7-Carboxy-gamma-chromanol => Nicotinamide adenine dinucleotide - reduced + Acetyl-CoA + AMP + Diphosphate + Hydrogen peroxide + 5-Carboxy-gamma-chromanol + hydroxide ion
